Branched-chain-amino-acid aminotransferase, mitochondrial (BAT1, UniProt P38891)

Organism: Saccharomyces cerevisiae S288C
EC: 2.6.1.42

Reactions catalysed:
L-Valine + Oxoglutaric acid => L-Glutamic acid + α-Ketoisovaleric acid
L-Leucine + Oxoglutaric acid => L-Glutamic acid + Ketoleucine
L-Isoleucine + Oxoglutaric acid => L-Glutamic acid + (S)-3-methyl-2-oxopentanoate

Function:
Involved in the biosynthesis of the branched chain amino acids leucine, isoleucine, and valine. Catalyzes the formation of methionine from 2-keto-4-methylthiobutyrate (KMTB) in the methionine salvage pathway primarily using branched chain amino acids (leucine, isoleucine, and valine) as the amino donors. Appears to be involved in the regulation of the transition from G1 to S phase in the cell cycle.